sedoheptulose
Salmo salar, Comparative Toxicogenomics Database, MeSH C003011

Effects on cell and tissue processes:
- [Dichlorodiphenyl Dichloroethylene affects cellular carbohydrate metabolic process] which results in decreased abundance of sedoheptulose, in Hepatocytes, Cells, Cultured (PMID 29148584)
